# TFIIH transcription factor complex 1

Organism: Homo sapiens

## Subunits
Cyclin-H (CCNH, UniProt P51946). Regulates CDK7, the catalytic subunit of the CDK-activating kinase (CAK) enzymatic complex. CAK activates the cyclin-associated kinases CDK1, CDK2, CDK4 and CDK6 by threonine phosphorylation. CAK complexed to the core-TFIIH basal transcription factor activates RNA polymerase II by serine phosphorylation of the repetitive C-terminal domain (CTD) of its large subunit (POLR2A), allowing its escape from the promoter and elongation of the transcripts. Involved in cell cycle control and in RNA transcription by RNA polymerase II. Its expression and activity are constant throughout the cell cycle.
Cell division protein kinase 7 (CDK7, UniProt P50613), EC 2.7.11.22; 2.7.11.23. Cyclin-dependent kinases (CDKs) are activated by the binding to a cyclin and mediate the progression through the cell cycle. Each different complex controls a specific transition between two subsequent phases in the cell cycle. CDK7 is the catalytic subunit of the CDK-activating kinase (CAK) complex, a serine-threonine kinase. CAK activates the cyclin-associated kinases CDK1, CDK2, CDK4 and CDK6 by threonine phosphorylation. CAK complexed to the core-TFIIH basal transcription factor activates RNA polymerase II by serine phosphorylation of the repetitive C-terminus domain (CTD) of its large subunit (POLR2A), allowing its escape from the promoter and elongation of the transcripts. Involved in cell cycle control and in RNA transcription by RNA polymerase II. Its expression and activity are constant throughout the cell cycle
TFIIH basal transcription factor complex helicase XPD subunit (ERCC2, UniProt P18074), EC 3.6.4.12. ATP-dependent 5'-3' DNA helicase, component of the core-TFIIH basal transcription factor. Involved in nucleotide excision repair (NER) of DNA by opening DNA around the damage, and in RNA transcription by RNA polymerase II by anchoring the CDK-activating kinase (CAK) complex, composed of CDK7, cyclin H and MAT1, to the core-TFIIH complex. Involved in the regulation of vitamin-D receptor activity. As part of the mitotic spindle-associated MMXD complex it plays a role in chromosome segregation. Might have a role in aging process and could play a causative role in the generation of skin cancers.
TFIIH basal transcription factor complex helicase XPB subunit (ERCC3, UniProt P19447), EC 3.6.4.12. ATP-dependent 3'-5' DNA helicase, component of the core-TFIIH basal transcription factor, involved in nucleotide excision repair (NER) of DNA and, when complexed to CAK, in RNA transcription by RNA polymerase II. Acts by opening DNA either around the RNA transcription start site or the DNA damage.
General transcription factor IIH subunit 1 (GTF2H1, UniProt P32780). Component of the core-TFIIH basal transcription factor involved in nucleotide excision repair (NER) of DNA and, when complexed to CAK, in RNA transcription by RNA polymerase II.
General transcription factor IIH subunit 2 (GTF2H2, UniProt Q13888). Component of the core-TFIIH basal transcription factor involved in nucleotide excision repair (NER) of DNA and, when complexed to CAK, in RNA transcription by RNA polymerase II. The N-terminus interacts with and regulates XPD whereas an intact C-terminus is required for a successful escape of RNAP II form the promoter.
General transcription factor IIH subunit 3 (GTF2H3, UniProt Q13889). Component of the core-TFIIH basal transcription factor involved in nucleotide excision repair (NER) of DNA and, when complexed to CAK, in RNA transcription by RNA polymerase II. Anchors XPB.
General transcription factor IIH subunit 4 (GTF2H4, UniProt Q92759). Component of the core-TFIIH basal transcription factor involved in nucleotide excision repair (NER) of DNA and, when complexed to CAK, in RNA transcription by RNA polymerase II.
CDK-activating kinase assembly factor MAT1 (MNAT1, UniProt P51948). Stabilizes the cyclin H-CDK7 complex to form a functional CDK-activating kinase (CAK) enzymatic complex. CAK activates the cyclin-associated kinases CDK1, CDK2, CDK4 and CDK6 by threonine phosphorylation. CAK complexed to the core-TFIIH basal transcription factor activates RNA polymerase II by serine phosphorylation of the repetitive C-terminal domain (CTD) of its large subunit (POLR2A), allowing its escape from the promoter and elongation of the transcripts. Involved in cell cycle control and in RNA transcription by RNA polymerase II.